Possible Homo sapiens genes, matched automatically to the figure's text: WDTC1, ATP8A2, RASA1, RGS6, NTAN1, HK1, GCK, HK2, HK3

Caption: Biochemical strategies for enhanced supply of ATP without the accumulation of inorganic phosphate. (A) Conventional methods for ATP regeneration during cell-free protein synthesis simply rely on the substrate-level phosphorylation of ADP using the energy sources with high-energy phosphate bonds (i.e., phosphoenolpyruvate, creatine phosphate, and acetyl phosphate). In this scheme, inorganic phosphate accumulates in the reaction mixture in amounts proportional to those of the energy sources. (B) Kim and Swartz demonstrated that pyruvate can be used as a phosphate-free energy source, in combination with exogenously added pyruvate oxidase []. In their scheme, pyruvate and recycled inorganic phosphate produce acetyl phosphate, which is subsequently used to regenerate ATP. (C) Generation of acetyl phosphate from pyruvate can also be achieved by using the endogenous enzymes in the cell extract. (D) Use of glucose to regenerate ATP via glycolytic pathway in the cell extract. (E) Use of maltodextrin as a secondary energy source. ADP: adenosine diphosphate; ATP: adenosine triphosphate; Pi: inorganic phosphate; NAD: nicotinamide adenine dinucleotide; NADH: reduced nicotinamide adenine dinucleotide; GAP: glyceraldehyde-3-phosphate; DPG: 1,3-diphosphoglycerate.
Paper: Cell-Free Metabolic Engineering: Recent Developments and Future Prospects. Hye Jin Lim, et al. Methods Protoc. 2019 Jun;2(2):33. PMC6632161, F2
Pathway figure: Biochemical strategies for enhanced supply of ATP without the accumulation of inorganic phosphate
